# Urocanate hydratase (MGC114839 protein, uroc1, UniProt Q498I6)

Organism: not recorded

## Reactions catalysed
Urocanic acid + Water => 4-Imidazolone-5-propionic acid